alismol
organism not stated, Comparative Toxicogenomics Database, MeSH C053720

Interactions in context:
- alismol inhibits the reaction [Lipopolysaccharides results in increased expression of NOS2] (PMID 10560729)
